Relations of Homo sapiens PTPN14 in Comparative Toxicogenomics Database, through Pathway Commons
This database curates links between chemicals and genes. Its gene-to-gene pairs are inferred by rule, often only because both genes are linked to the same chemical, so the cited papers may not show a direct effect.

PTPN14 has its expression controlled by INS [PMID 28628672].
PTPN14 has its state changed by AQP7 [PMID 11972053, 32406909]; AQP9 [PMID 11972053, 19341753, 32406909]; AS3MT [PMID 28537708, 32406909]; CTSL [PMID 23968587, 32406909]; GSTO1 [PMID 16930657, 32406909]; PNP [PMID 12928150, 19248796, 32406909]; SLCO1B1 [PMID 16479312, 32406909].
PTPN14 is affected by 3-isobutyl-1-methyl-7H-xanthine [PMID 28628672]; 4,4'-sulfonyldiphenol [PMID 28628672]; CGP 52608 [PMID 28238834]; FR900359 [PMID 37730182]; N(alpha)-methyl-L-tryptophan [PMID 31054353]; S-(1,2-dichlorovinyl)-L-cysteine [PMID 35811015]; aflatoxin B1 [PMID 27153756]; all-trans-retinoic acid [PMID 33167477]; arsenite(3-) [PMID 32406909]; benzo[a]pyrene [PMID 27901495, 30157460, 31255691]; bisphenol A [PMID 28628672, 31601247]; bisphenol F [PMID 28628672, 31601247]; caffeine [PMID 35688186]; carbamazepine [PMID 25979313]; cisplatin [PMID 21603599, 27392435]; cobalt dichloride [PMID 19320972]; copper(II) sulfate [PMID 19549813]; cyclosporin A [PMID 19770486, 25562108]; cylindrospermopsin [PMID 24921660]; dexamethasone [PMID 28628672]; doxorubicin [PMID 29803840]; folic acid [PMID 21867686, 25629700]; fulvestrant [PMID 31601247]; indometacin [PMID 28628672]; ketoconazole [PMID 36621641].
PTPN14 is affected by lipopolysaccharide [PMID 35811015]; methylmercury chloride [PMID 28001369]; paracetamol [PMID 29067470]; silicon dioxide [PMID 25351596]; sodium arsenite [PMID 34032870]; torcetrapib [PMID 23228038]; valproic acid [PMID 25979313, 27188386].
PTPN14 is in a complex with G3BP1; RORA.